Reaction: H2O + 2-Aminobenzoyl-QPFRQQ-3-nitrotyrosine-D <-> QQ-3-nitrotyrosine-D + 2-Aminobenzoyl-QPFR (SABIO-RK)